Organism: Alternaria alternata (Alternaria rot fungus) (Torula alternata)

Member: Abhydrolase domain-containing protein AFT2-1, gene AFT2-1, UniProt B2DFU4, EC 3.1.1.-
  Location: Peroxisome
  Function: Abhydrolase domain-containing protein; part of the gene clusters that mediate the biosynthesis of the host-selective toxins (HSTs) AF-toxins responsible for Alternaria black spot of strawberry disease by the strawberry pathotype (PubMed:18986255). AF-toxin I and III are valine derivatives of 2,3-dyhydroxy-isovaleric acid and 2-hydroxy-isovaleric acid respectively, while AF II is an isoleucine derivative of 2-hydroxy-valeric acid (PubMed:15066029, PubMed:22846083, Ref.5). These derivatives are bound to a 9,10-epoxy-8-hydroxy-9-methyl-decatrienoic acid (EDA) moiety (PubMed:15066029, PubMed:22846083, Ref.5). On cellular level, AF-toxins affect plasma membrane of susceptible cells and cause a sudden increase in loss of K(+) after a few minutes of toxin treatment (PubMed:22846083). The aldo-keto reductase AFTS1 catalyzes the conversion of 2-keto-isovaleric acid (2-KIV) to 2-hydroxy-isovaleric acid (2-HIV) by reduction of its ketone to an alcohol (PubMed:15066029). The acyl-CoA ligase AFT1, the hydrolase AFT2 and the enoyl-CoA hydratases AFT3 and AFT6, but also the polyketide synthase AFT9, the acyl-CoA dehydrogenase AFT10, the cytochrome P450 monooxygenase AFT11 and the oxidoreductase AFT12 are all involved in the biosynthesis of the AK-, AF- and ACT-toxin common EDA structural moiety (PubMed:12019223, PubMed:18986255, Ref.5). The exact function of each enzyme, and of additional enzymes identified within the AF-toxin clusters have still to be determined (PubMed:12019223, PubMed:18986255, Ref.5).
  Evidence for the pathway: curator inference (PMID:18986255)
Member: Enoyl-CoA hydratase AFT3-1, gene AFT3-1, UniProt Q96VB3, EC 4.2.1.17
  a (3S)-3-hydroxyacyl-CoA = a (2E)-enoyl-CoA + H2O [RHEA:16105] PMID:12019223
  a 4-saturated-(3S)-3-hydroxyacyl-CoA = a (3E)-enoyl-CoA + H2O [RHEA:20724] PMID:12019223
  Location: Peroxisome
  Evidence for the pathway: experimental (PMID:12019223)
Member: Enoyl-CoA hydratase AFT6-1, gene AFT6-1, UniProt V5XZU7, EC 4.2.1.-
  a (3S)-3-hydroxyacyl-CoA = a (2E)-enoyl-CoA + H2O [RHEA:16105] PMID:12019223
  a 4-saturated-(3S)-3-hydroxyacyl-CoA = a (3E)-enoyl-CoA + H2O [RHEA:20724] PMID:12019223
  Evidence for the pathway: curator inference (PMID:24611558)
Member: Putative epoxide hydrolase AFT8, gene AFT8, UniProt V5XKK6, EC 3.-.-.-
  Function: Putative epoxide hydrolase; part of the gene clusters that mediate the biosynthesis of the host-selective toxins (HSTs) AF-toxins responsible for Alternaria black spot of strawberry disease by the strawberry pathotype (Probable). AF-toxin I and III are valine derivatives of 2,3-dyhydroxy-isovaleric acid and 2-hydroxy-isovaleric acid respectively, while AF II is an isoleucine derivative of 2-hydroxy-valeric acid (PubMed:15066029, PubMed:22846083, Ref.4). These derivatives are bound to a 9,10-epoxy-8-hydroxy-9-methyl-decatrienoic acid (EDA) moiety (PubMed:15066029, PubMed:22846083, Ref.4). On cellular level, AF-toxins affect plasma membrane of susceptible cells and cause a sudden increase in loss of K(+) after a few minutes of toxin treatment (PubMed:22846083). The aldo-keto reductase AFTS1 catalyzes the conversion of 2-keto-isovaleric acid (2-KIV) to 2-hydroxy-isovaleric acid (2-HIV) by reduction of its ketone to an alcohol (PubMed:15066029). The acyl-CoA ligase AFT1, the hydrolase AFT2 and the enoyl-CoA hydratases AFT3 and AFT6, but also the polyketide synthase AFT9, the acyl-CoA dehydrogenase AFT10, the cytochrome P450 monooxygenase AFT11 and the oxidoreductase AFT12 are all involved in the biosynthesis of the AK-, AF- and ACT-toxin common EDA structural moiety (PubMed:12019223, PubMed:18986255, Ref.4). The exact function of each enzyme, and of additional enzymes identified within the AF-toxin clusters have still to be determined (PubMed:12019223, PubMed:18986255, Ref.4).
  Evidence for the pathway: curator inference
Member: Highly reducing polyketide synthase AFT9-1, gene AFT9-1, UniProt Q50LG3, EC 2.3.1.-
  Function: Highly reducing polyketide synthase; part of the gene clusters that mediate the biosynthesis of the host-selective toxins (HSTs) AF-toxins responsible for Alternaria black spot of strawberry disease by the strawberry pathotype (Ref.1). AF-toxin I and III are valine derivatives of 2,3-dyhydroxy-isovaleric acid and 2-hydroxy-isovaleric acid respectively, while AF II is an isoleucine derivative of 2-hydroxy-valeric acid (PubMed:15066029, PubMed:22846083, Ref.1). These derivatives are bound to a 9,10-epoxy-8-hydroxy-9-methyl-decatrienoic acid (EDA) moiety (PubMed:15066029, PubMed:22846083, Ref.1). On cellular level, AF-toxins affect plasma membrane of susceptible cells and cause a sudden increase in loss of K(+) after a few minutes of toxin treatment (PubMed:22846083). The aldo-keto reductase AFTS1 catalyzes the conversion of 2-keto-isovaleric acid (2-KIV) to 2-hydroxy-isovaleric acid (2-HIV) by reduction of its ketone to an alcohol (PubMed:15066029). The acyl-CoA ligase AFT1, the hydrolase AFT2 and the enoyl-CoA hydratases AFT3 and AFT6, but also the polyketide synthase AFT9, the acyl-CoA dehydrogenase AFT10, the cytochrome P450 monooxygenase AFT11 and the oxidoreductase AFT12 are all involved in the biosynthesis of the AK-, AF- and ACT-toxin common EDA structural moiety (PubMed:12019223, PubMed:18986255, Ref.1). The exact function of each enzyme, and of additional enzymes identified within the AF-toxin clusters have still to be determined (PubMed:12019223, PubMed:18986255, Ref.1).
  Evidence for the pathway: curator inference
Member: Aldo-keto reductase AFTS1, gene AFTS1, UniProt Q75ZG3, EC 1.1.1.-
  Function: Aldo-keto reductase; part of the gene clusters that mediate the biosynthesis of the host-selective toxins (HSTs) AF-toxins responsible for Alternaria black spot of strawberry disease by the strawberry pathotype (PubMed:12019223). AF-toxin I and III are valine derivatives of 2,3-dyhydroxy-isovaleric acid and 2-hydroxy-isovaleric acid respectively, while AF II is an isoleucine derivative of 2-hydroxy-valeric acid (PubMed:15066029, PubMed:22846083, Ref.3). These derivatives are bound to a 9,10-epoxy-8-hydroxy-9-methyl-decatrienoic acid (EDA) moiety (PubMed:15066029, PubMed:22846083, Ref.3). On cellular level, AF-toxins affect plasma membrane of susceptible cells and cause a sudden increase in loss of K(+) after a few minutes of toxin treatment (PubMed:22846083). The aldo-keto reductase AFTS1 catalyzes the conversion of 2-keto-isovaleric acid (2-KIV) to 2-hydroxy-isovaleric acid (2-HIV) by reduction of its ketone to an alcohol (PubMed:15066029). The acyl-CoA ligase AFT1, the hydrolase AFT2 and the enoyl-CoA hydratases AFT3 and AFT6, but also the polyketide synthase AFT9, the acyl-CoA dehydrogenase AFT10, the cytochrome P450 monooxygenase AFT11 and the oxidoreductase AFT12 are all involved in the biosynthesis of the AK-, AF- and ACT-toxin common EDA structural moiety (PubMed:12019223, PubMed:18986255, Ref.3). The exact function of each enzyme, and of additional enzymes identified within the AF-toxin clusters have still to be determined (PubMed:12019223, PubMed:18986255, Ref.3).
  Evidence for the pathway: experimental (PMID:15066029)
Member: Acyl-CoA ligase AKT1, gene AKT1, UniProt O93800, EC 6.2.1.-
  Location: Peroxisome
  Function: Acyl-CoA ligase; part of the gene clusters that mediate the biosynthesis of the host-selective toxins (HSTs) AK-toxins responsible for Japanese pear black spot disease by the Japanese pear pathotype (PubMed:10432635, PubMed:20348386). AK-toxins are esters of 9,10-epoxy 8-hydroxy 9-methyldecatrienoic acid (EDA) (PubMed:22846083). On cellular level, AK-toxins affect plasma membrane of susceptible cells and cause a sudden increase in loss of K(+) after a few minutes of toxin treatment (PubMed:22846083). The acyl-CoA ligase AKT1, the hydrolase AKT2 and enoyl-CoA hydratase AKT3 are all involved in the biosynthesis of the AK-, AF- and ACT-toxin common 9,10-epoxy-8-hydroxy-9-methyl-decatrienoic acid (EDA) structural moiety (PubMed:10432635, PubMed:10975654, PubMed:22846083). Part of the EDA biosynthesis occurs in the peroxisome since these 3 enzymes are localized in peroxisomes (PubMed:20348386). The exact roles of the 3 enzymes, as well as of additional AK-toxin clusters enzymes, including AKT4, AKT6 and AKTS1, have still to be elucidated (PubMed:10432635, PubMed:10975654, PubMed:22846083). The Cytochrome P450 monooxygenase AKT7 on the other side functions to limit production of EDA and AK-toxin, probably via the catalysis of a side reaction of EDA or its precursor (PubMed:24611558).
  Evidence for the pathway: experimental (PMID:10432635)
Member: Abhydrolase domain-containing protein AKT2, gene AKT2, UniProt O93801, EC 3.1.1.-
  Location: Peroxisome
  Function: Abhydrolase domain-containing protein; part of the gene clusters that mediate the biosynthesis of the host-selective toxins (HSTs) AK-toxins responsible for Japanese pear black spot disease by the Japanese pear pathotype (PubMed:10432635, PubMed:20348386). AK-toxins are esters of 9,10-epoxy 8-hydroxy 9-methyldecatrienoic acid (EDA) (PubMed:22846083). On cellular level, AK-toxins affect plasma membrane of susceptible cells and cause a sudden increase in loss of K(+) after a few minutes of toxin treatment (PubMed:22846083). The acyl-CoA ligase AKT1, the hydrolase AKT2 and enoyl-CoA hydratase AKT3 are all involved in the biosynthesis of the AK-, AF- and ACT-toxin common 9,10-epoxy-8-hydroxy-9-methyl-decatrienoic acid (EDA) structural moiety (PubMed:10432635, PubMed:10975654, PubMed:22846083). Part of the EDA biosynthesis occurs in the peroxisome since these 3 enzymes are localized in peroxisomes (PubMed:20348386). The exact roles of the 3 enzymes, as well as of additional AK-toxin clusters enzymes, including AKT4, AKT6 and AKTS1, have still to be elucidated (PubMed:10432635, PubMed:10975654, PubMed:22846083). The Cytochrome P450 monooxygenase AKT7 on the other side functions to limit production of EDA and AK-toxin, probably via the catalysis of a side reaction of EDA or its precursor (PubMed:24611558).
  Evidence for the pathway: experimental (PMID:10432635)
Member: Enoyl-CoA hydratase AKT3-1, gene AKT3-1, UniProt Q9P4U9, EC 4.2.1.17
  a (3S)-3-hydroxyacyl-CoA = a (2E)-enoyl-CoA + H2O [RHEA:16105] PMID:10975654
  a 4-saturated-(3S)-3-hydroxyacyl-CoA = a (3E)-enoyl-CoA + H2O [RHEA:20724] PMID:10975654
  Location: Peroxisome
  Function: Enoyl-CoA hydratase; part of the gene clusters that mediate the biosynthesis of the host-selective toxins (HSTs) AK-toxins responsible for Japanese pear black spot disease by the Japanese pear pathotype (PubMed:10432635, PubMed:10975654, PubMed:20348386). AK-toxins are esters of 9,10-epoxy 8-hydroxy 9-methyldecatrienoic acid (EDA) (PubMed:22846083). On cellular level, AK-toxins affect plasma membrane of susceptible cells and cause a sudden increase in loss of K(+) after a few minutes of toxin treatment (PubMed:22846083). The acyl-CoA ligase AKT1, the hydrolase AKT2 and enoyl-CoA hydratase AKT3 are all involved in the biosynthesis of the AK-, AF- and ACT-toxin common 9,10-epoxy-8-hydroxy-9-methyl-decatrienoic acid (EDA) structural moiety (PubMed:10432635, PubMed:10975654, PubMed:22846083). Part of the EDA biosynthesis occurs in the peroxisome since these 3 enzymes are localized in peroxisomes (PubMed:20348386). The exact roles of the 3 enzymes, as well as of additional AK-toxin clusters enzymes, including AKT4, AKT6 and AKTS1, have still to be elucidated (PubMed:10432635, PubMed:10975654, PubMed:22846083). The Cytochrome P450 monooxygenase AKT7 on the other side functions to limit production of EDA and AK-toxin, probably via the catalysis of a side reaction of EDA or its precursor (PubMed:24611558).
  Evidence for the pathway: experimental (PMID:10975654)
Member: Enoyl-CoA hydratase AKT3-2, gene AKT3-2, UniProt Q9P4U7, EC 4.2.1.17
  a (3S)-3-hydroxyacyl-CoA = a (2E)-enoyl-CoA + H2O [RHEA:16105] PMID:10975654
  a 4-saturated-(3S)-3-hydroxyacyl-CoA = a (3E)-enoyl-CoA + H2O [RHEA:20724] PMID:10975654
  Location: Peroxisome
  Function: Enoyl-CoA hydratase; part of the gene clusters that mediate the biosynthesis of the host-selective toxins (HSTs) AK-toxins responsible for Japanese pear black spot disease by the Japanese pear pathotype (PubMed:10975654). AK-toxins are esters of 9,10-epoxy 8-hydroxy 9-methyldecatrienoic acid (EDA) (PubMed:22846083). On cellular level, AK-toxins affect plasma membrane of susceptible cells and cause a sudden increase in loss of K(+) after a few minutes of toxin treatment (PubMed:22846083). The acyl-CoA ligase AKT1, the hydrolase AKT2 and enoyl-CoA hydratase AKT3 are all involved in the biosynthesis of the AK-, AF- and ACT-toxin common 9,10-epoxy-8-hydroxy-9-methyl-decatrienoic acid (EDA) structural moiety (PubMed:10432635, PubMed:10975654, PubMed:22846083). Part of the EDA biosynthesis occurs in the peroxisome since these 3 enzymes are localized in peroxisomes (PubMed:20348386). The exact roles of the 3 enzymes, as well as of additional AK-toxin clusters enzymes, including AKT4, AKT6 and AKTS1, have still to be elucidated (PubMed:10432635, PubMed:10975654, PubMed:22846083). The Cytochrome P450 monooxygenase AKT7 on the other side functions to limit production of EDA and AK-toxin, probably via the catalysis of a side reaction of EDA or its precursor (PubMed:24611558).
  Evidence for the pathway: curator inference (PMID:10975654)
Member: Hydroxymethylglutaryl-CoA synthase-like protein AKT4-1, gene AKT4-1, UniProt V5XYR2, EC 2.3.3.-
  Function: Hydroxymethylglutaryl-CoA synthase-like protein; part of the gene clusters that mediate the biosynthesis of the host-selective toxins (HSTs) AK-toxins responsible for Japanese pear black spot disease by the Japanese pear pathotype (PubMed:24611558). AK-toxins are esters of 9,10-epoxy 8-hydroxy 9-methyldecatrienoic acid (EDA) (PubMed:22846083). On cellular level, AK-toxins affect plasma membrane of susceptible cells and cause a sudden increase in loss of K(+) after a few minutes of toxin treatment (PubMed:22846083). The acyl-CoA ligase AKT1, the hydrolase AKT2 and enoyl-CoA hydratase AKT3 are all involved in the biosynthesis of the AK-, AF- and ACT-toxin common 9,10-epoxy-8-hydroxy-9-methyl-decatrienoic acid (EDA) structural moiety (PubMed:10432635, PubMed:10975654, PubMed:22846083). Part of the EDA biosynthesis occurs in the peroxisome since these 3 enzymes are localized in peroxisomes (PubMed:20348386). The exact roles of the 3 enzymes, as well as of additional AK-toxin clusters enzymes, including AKT4, AKT6 and AKTS1, have still to be elucidated (PubMed:10432635, PubMed:10975654, PubMed:22846083). The Cytochrome P450 monooxygenase AKT7 on the other side functions to limit production of EDA and AK-toxin, probably via the catalysis of a side reaction of EDA or its precursor (PubMed:24611558).
  Evidence for the pathway: curator inference (PMID:24611558)
Member: Enoyl-CoA hydratase AKT6-1, gene AKT6-1, UniProt V5XZU2, EC 4.2.1.-
  Function: Enoyl-CoA hydratase; part of the gene clusters that mediate the biosynthesis of the host-selective toxins (HSTs) AK-toxins responsible for Japanese pear black spot disease by the Japanese pear pathotype (PubMed:24611558). AK-toxins are esters of 9,10-epoxy 8-hydroxy 9-methyldecatrienoic acid (EDA) (PubMed:22846083). On cellular level, AK-toxins affect plasma membrane of susceptible cells and cause a sudden increase in loss of K(+) after a few minutes of toxin treatment (PubMed:22846083). The acyl-CoA ligase AKT1, the hydrolase AKT2 and enoyl-CoA hydratase AKT3 are all involved in the biosynthesis of the AK-, AF- and ACT-toxin common 9,10-epoxy-8-hydroxy-9-methyl-decatrienoic acid (EDA) structural moiety (PubMed:10432635, PubMed:10975654, PubMed:22846083). Part of the EDA biosynthesis occurs in the peroxisome since these 3 enzymes are localized in peroxisomes (PubMed:20348386). The exact roles of the 3 enzymes, as well as of additional AK-toxin clusters enzymes, including AKT4, AKT6 and AKTS1, have still to be elucidated (PubMed:10432635, PubMed:10975654, PubMed:22846083). The Cytochrome P450 monooxygenase AKT7 on the other side functions to limit production of EDA and AK-toxin, probably via the catalysis of a side reaction of EDA or its precursor (PubMed:24611558).
  Evidence for the pathway: curator inference (PMID:24611558)
Member: Cytochrome P450 monooxygenase AKT7, gene AKT7, UniProt V5XZS6, EC 1.-.-.-
  Cofactors: heme
  Location: Membrane; Single-pass membrane protein
  Function: Cytochrome P450 monooxygenase; part of the gene clusters that mediate the biosynthesis of the host-selective toxins (HSTs) AK-toxins responsible for Japanese pear black spot disease by the Japanese pear pathotype (PubMed:24611558). AK-toxins are esters of 9,10-epoxy 8-hydroxy 9-methyldecatrienoic acid (EDA) (PubMed:22846083). On cellular level, AK-toxins affect plasma membrane of susceptible cells and cause a sudden increase in loss of K(+) after a few minutes of toxin treatment (PubMed:22846083). The acyl-CoA ligase AKT1, the hydrolase AKT2 and enoyl-CoA hydratase AKT3 are all involved in the biosynthesis of the AK-, AF- and ACT-toxin common 9,10-epoxy-8-hydroxy-9-methyl-decatrienoic acid (EDA) structural moiety (PubMed:10432635, PubMed:10975654, PubMed:22846083). Part of the EDA biosynthesis occurs in the peroxisome since these 3 enzymes are localized in peroxisomes (PubMed:20348386). The exact roles of the 3 enzymes, as well as of additional AK-toxin clusters enzymes, including AKT4, AKT6 and AKTS1, have still to be elucidated (PubMed:10432635, PubMed:10975654, PubMed:22846083). The Cytochrome P450 monooxygenase AKT7 on the other side functions to limit production of EDA and AK-toxin, probably via the catalysis of a side reaction of EDA or its precursor (PubMed:24611558).
  Evidence for the pathway: experimental (PMID:24611558)
Member: Threonine dehydratase-like protein AKTS1-1, gene AKTS1-1, UniProt V5Y0V0, EC 4.3.1.-
  Cofactors: pyridoxal 5'-phosphate
  Function: Threonine dehydratase-like protein; part of the gene clusters that mediate the biosynthesis of the host-selective toxins (HSTs) AK-toxins responsible for Japanese pear black spot disease by the Japanese pear pathotype (PubMed:24611558). AK-toxins are esters of 9,10-epoxy 8-hydroxy 9-methyldecatrienoic acid (EDA) (PubMed:22846083). On cellular level, AK-toxins affect plasma membrane of susceptible cells and cause a sudden increase in loss of K(+) after a few minutes of toxin treatment (PubMed:22846083). The acyl-CoA ligase AKT1, the hydrolase AKT2 and enoyl-CoA hydratase AKT3 are all involved in the biosynthesis of the AK-, AF- and ACT-toxin common 9,10-epoxy-8-hydroxy-9-methyl-decatrienoic acid (EDA) structural moiety (PubMed:10432635, PubMed:10975654, PubMed:22846083). Part of the EDA biosynthesis occurs in the peroxisome since these 3 enzymes are localized in peroxisomes (PubMed:20348386). The exact roles of the 3 enzymes, as well as of additional AK-toxin clusters enzymes, including AKT4, AKT6 and AKTS1, have still to be elucidated (PubMed:10432635, PubMed:10975654, PubMed:22846083). The Cytochrome P450 monooxygenase AKT7 on the other side functions to limit production of EDA and AK-toxin, probably via the catalysis of a side reaction of EDA or its precursor (PubMed:24611558).
  Evidence for the pathway: curator inference (PMID:24611558)
Member: Highly reducing polyketide synthase ALT1, gene ALT1, UniProt A0A3G9H990, EC 2.3.1.-
  Function: Highly reducing polyketide synthase; part of the gene cluster that mediates the biosynthesis of the host-selective toxins (HSTs) AAL-toxins, sphinganine-analog mycotoxins responsible for Alternaria stem canker on tomato by the tomato pathotype (PubMed:18435561, PubMed:19449880, PubMed:19749175). The biosynthesis starts with the polyketide synthase ALT1-catalyzed C-16 carbon chain assembly from one starter acetyl-CoA unit with malonyl-CoA extender units (PubMed:18435561, PubMed:19449880). ALT1 also selectively transfers methyl groups at the first and the third cycle of chain elongation for AAL toxin (PubMed:19449880). The C-16 polyketide chain is released from the enzyme by a nucleophilic attack of a carbanion, which is derived from R-carbon of glycin by decarboxylation, on the carbonyl carbon of polyketide acyl chain (Probable). This step is probably catalyzed by a pyridoxal 5'-phosphate-dependent aminoacyl transferase ALT4 (Probable). The respective functions of the other enzymes encoded by the cluster have still to be elucidated (Probable). The sphingosine N-acyltransferase-like protein ALT7 does not seem to act as a resistance/self-tolerance factor against the toxin in the toxin biosynthetic gene cluster, contrary to what is expected (Ref.5).
  Evidence for the pathway: experimental (PMID:18435561, PMID:19449880)
Member: Acyl-CoA synthetase ALT10, gene ALT10, UniProt A0A3G9H9I5, EC 6.2.1.-
  Function: Acyl-CoA synthetase; part of the gene cluster that mediates the biosynthesis of the host-selective toxins (HSTs) AAL-toxins, sphinganine-analog mycotoxins responsible for Alternaria stem canker on tomato by the tomato pathotype (PubMed:18435561, PubMed:19449880, PubMed:19749175). The biosynthesis starts with the polyketide synthase ALT1-catalyzed C-16 carbon chain assembly from one starter acetyl-CoA unit with malonyl-CoA extender units (PubMed:18435561, PubMed:19449880). ALT1 also selectively transfers methyl groups at the first and the third cycle of chain elongation for AAL toxin (PubMed:19449880). The C-16 polyketide chain is released from the enzyme by a nucleophilic attack of a carbanion, which is derived from R-carbon of glycin by decarboxylation, on the carbonyl carbon of polyketide acyl chain (Probable). This step is probably catalyzed by a pyridoxal 5'-phosphate-dependent aminoacyl transferase ALT4 (Probable). The respective functions of the other enzymes encoded by the cluster have still to be elucidated (Probable). The sphingosine N-acyltransferase-like protein ALT7 does not seem to act as a resistance/self-tolerance factor against the toxin in the toxin biosynthetic gene cluster, contrary to what is expected (Ref.5).
  Evidence for the pathway: by similarity
Member: Dioxygenase ALT11, gene ALT11b, UniProt A0A3G9HRC8, EC 1.14.11.-
  Cofactors: Fe cation
  Function: Dioxygenase; part of the gene cluster that mediates the biosynthesis of the host-selective toxins (HSTs) AAL-toxins, sphinganine-analog mycotoxins responsible for Alternaria stem canker on tomato by the tomato pathotype (PubMed:18435561, PubMed:19449880, PubMed:19749175). The biosynthesis starts with the polyketide synthase ALT1-catalyzed C-16 carbon chain assembly from one starter acetyl-CoA unit with malonyl-CoA extender units (PubMed:18435561, PubMed:19449880). ALT1 also selectively transfers methyl groups at the first and the third cycle of chain elongation for AAL toxin (PubMed:19449880). The C-16 polyketide chain is released from the enzyme by a nucleophilic attack of a carbanion, which is derived from R-carbon of glycin by decarboxylation, on the carbonyl carbon of polyketide acyl chain (Probable). This step is probably catalyzed by a pyridoxal 5'-phosphate-dependent aminoacyl transferase ALT4 (Probable). The respective functions of the other enzymes encoded by the cluster have still to be elucidated (Probable). The sphingosine N-acyltransferase-like protein ALT7 does not seem to act as a resistance/self-tolerance factor against the toxin in the toxin biosynthetic gene cluster, contrary to what is expected (Ref.5).
  Evidence for the pathway: by similarity
Member: Nonribosomal peptide synthetase ALT12, gene ALT12, UniProt A0A3G9H9H8, EC 6.3.2.-
  Function: Nonribosomal peptide synthetase; part of the gene cluster that mediates the biosynthesis of the host-selective toxins (HSTs) AAL-toxins, sphinganine-analog mycotoxins responsible for Alternaria stem canker on tomato by the tomato pathotype (PubMed:18435561, PubMed:19449880, PubMed:19749175). The biosynthesis starts with the polyketide synthase ALT1-catalyzed C-16 carbon chain assembly from one starter acetyl-CoA unit with malonyl-CoA extender units (PubMed:18435561, PubMed:19449880). ALT1 also selectively transfers methyl groups at the first and the third cycle of chain elongation for AAL toxin (PubMed:19449880). The C-16 polyketide chain is released from the enzyme by a nucleophilic attack of a carbanion, which is derived from R-carbon of glycin by decarboxylation, on the carbonyl carbon of polyketide acyl chain (Probable). This step is probably catalyzed by a pyridoxal 5'-phosphate-dependent aminoacyl transferase ALT4 (Probable). The respective functions of the other enzymes encoded by the cluster have still to be elucidated (Probable). The sphingosine N-acyltransferase-like protein ALT7 does not seem to act as a resistance/self-tolerance factor against the toxin in the toxin biosynthetic gene cluster, contrary to what is expected (Ref.5).
  Evidence for the pathway: by similarity
Member: Bifunctional cytochrome P450/NADPH--P450 reductase ALT2, gene ALT2, UniProt A0A3G9HRC2, EC 1.14.14.1, 1.6.2.4
  an organic molecule + reduced [NADPH--hemoprotein reductase] + O2 = an alcohol + oxidized [NADPH--hemoprotein reductase] + H2O + H(+) [RHEA:17149]
  2 oxidized [cytochrome P450] + NADPH = 2 reduced [cytochrome P450] + NADP(+) + H(+) [RHEA:24040]
  Cofactors: FAD, FMN, heme
  Evidence for the pathway: by similarity
Member: Dehydrogenase ALT3, gene ALT3, UniProt A0A3G9HPE6, EC 1.14.11.-
  Cofactors: Fe cation
  Function: Dehydrogenase; part of the gene cluster that mediates the biosynthesis of the host-selective toxins (HSTs) AAL-toxins, sphinganine-analog mycotoxins responsible for Alternaria stem canker on tomato by the tomato pathotype (PubMed:18435561, PubMed:19449880, PubMed:19749175). The biosynthesis starts with the polyketide synthase ALT1-catalyzed C-16 carbon chain assembly from one starter acetyl-CoA unit with malonyl-CoA extender units (PubMed:18435561, PubMed:19449880). ALT1 also selectively transfers methyl groups at the first and the third cycle of chain elongation for AAL toxin (PubMed:19449880). The C-16 polyketide chain is released from the enzyme by a nucleophilic attack of a carbanion, which is derived from R-carbon of glycin by decarboxylation, on the carbonyl carbon of polyketide acyl chain (Probable). This step is probably catalyzed by a pyridoxal 5'-phosphate-dependent aminoacyl transferase ALT4 (Probable). The respective functions of the other enzymes encoded by the cluster have still to be elucidated (Probable). The sphingosine N-acyltransferase-like protein ALT7 does not seem to act as a resistance/self-tolerance factor against the toxin in the toxin biosynthetic gene cluster, contrary to what is expected (Ref.5).
  Evidence for the pathway: by similarity
Member: Aminotransferase ALT4, gene ALT4, UniProt A0A3G9HHK2, EC 2.3.1.-
  Cofactors: pyridoxal 5'-phosphate
  Function: Aminotransferase; part of the gene cluster that mediates the biosynthesis of the host-selective toxins (HSTs) AAL-toxins, sphinganine-analog mycotoxins responsible for Alternaria stem canker on tomato by the tomato pathotype (PubMed:18435561, PubMed:19449880, PubMed:19749175). The biosynthesis starts with the polyketide synthase ALT1-catalyzed C-16 carbon chain assembly from one starter acetyl-CoA unit with malonyl-CoA extender units (PubMed:18435561, PubMed:19449880). ALT1 also selectively transfers methyl groups at the first and the third cycle of chain elongation for AAL toxin (PubMed:19449880). The C-16 polyketide chain is released from the enzyme by a nucleophilic attack of a carbanion, which is derived from R-carbon of glycin by decarboxylation, on the carbonyl carbon of polyketide acyl chain (Probable). This step is probably catalyzed by a pyridoxal 5'-phosphate-dependent aminoacyl transferase ALT4 (Probable). The respective functions of the other enzymes encoded by the cluster have still to be elucidated (Probable). The sphingosine N-acyltransferase-like protein ALT7 does not seem to act as a resistance/self-tolerance factor against the toxin in the toxin biosynthetic gene cluster, contrary to what is expected (Ref.5).
  Evidence for the pathway: curator inference (PMID:19449880)
Member: NAD-dependent epimerase/dehydratase ALT6, gene ALT6, UniProt A0A3G9HN61, EC 1.1.1.-
  Function: NAD-dependent epimerase/dehydratase; part of the gene cluster that mediates the biosynthesis of the host-selective toxins (HSTs) AAL-toxins, sphinganine-analog mycotoxins responsible for Alternaria stem canker on tomato by the tomato pathotype (PubMed:18435561, PubMed:19449880, PubMed:19749175). The biosynthesis starts with the polyketide synthase ALT1-catalyzed C-16 carbon chain assembly from one starter acetyl-CoA unit with malonyl-CoA extender units (PubMed:18435561, PubMed:19449880). ALT1 also selectively transfers methyl groups at the first and the third cycle of chain elongation for AAL toxin (PubMed:19449880). The C-16 polyketide chain is released from the enzyme by a nucleophilic attack of a carbanion, which is derived from R-carbon of glycin by decarboxylation, on the carbonyl carbon of polyketide acyl chain (Probable). This step is probably catalyzed by a pyridoxal 5'-phosphate-dependent aminoacyl transferase ALT4 (Probable). The respective functions of the other enzymes encoded by the cluster have still to be elucidated (Probable). The sphingosine N-acyltransferase-like protein ALT7 does not seem to act as a resistance/self-tolerance factor against the toxin in the toxin biosynthetic gene cluster, contrary to what is expected (Ref.5).
  Evidence for the pathway: by similarity
Member: Sphingosine N-acyltransferase-like protein ALT7, gene ALT7, UniProt G1UJF5, EC 2.3.1.-
  Location: Membrane; Multi-pass membrane protein
  Function: Sphingosine N-acyltransferase-like protein; part of the gene cluster that mediates the biosynthesis of the host-selective toxins (HSTs) AAL-toxins, sphinganine-analog mycotoxins responsible for Alternaria stem canker on tomato by the tomato pathotype (PubMed:18435561, PubMed:19449880, PubMed:19749175). The biosynthesis starts with the polyketide synthase ALT1-catalyzed C-16 carbon chain assembly from one starter acetyl-CoA unit with malonyl-CoA extender units (PubMed:18435561, PubMed:19449880). ALT1 also selectively transfers methyl groups at the first and the third cycle of chain elongation for AAL toxin (PubMed:19449880). The C-16 polyketide chain is released from the enzyme by a nucleophilic attack of a carbanion, which is derived from R-carbon of glycin by decarboxylation, on the carbonyl carbon of polyketide acyl chain (Probable). This step is probably catalyzed by a pyridoxal 5'-phosphate-dependent aminoacyl transferase ALT4 (Probable). The respective functions of the other enzymes encoded by the cluster have still to be elucidated (Probable). The sphingosine N-acyltransferase-like protein ALT7 does not seem to act as a resistance/self-tolerance factor against the toxin in the toxin biosynthetic gene cluster, contrary to what is expected (Ref.6).
  Evidence for the pathway: curator inference
Member: Tricarboxylate transporter ALT9, gene ALT9, UniProt A0A3G9HRV8
  Location: Mitochondrion inner membrane; Multi-pass membrane protein
  Function: Tricarboxylate transporter; part of the gene cluster that mediates the biosynthesis of the host-selective toxins (HSTs) AAL-toxins, sphinganine-analog mycotoxins responsible for Alternaria stem canker on tomato by the tomato pathotype (PubMed:18435561, PubMed:19449880, PubMed:19749175). The biosynthesis starts with the polyketide synthase ALT1-catalyzed C-16 carbon chain assembly from one starter acetyl-CoA unit with malonyl-CoA extender units (PubMed:18435561, PubMed:19449880). ALT1 also selectively transfers methyl groups at the first and the third cycle of chain elongation for AAL toxin (PubMed:19449880). The C-16 polyketide chain is released from the enzyme by a nucleophilic attack of a carbanion, which is derived from R-carbon of glycin by decarboxylation, on the carbonyl carbon of polyketide acyl chain (Probable). This step is probably catalyzed by a pyridoxal 5'-phosphate-dependent aminoacyl transferase ALT4 (Probable). The respective functions of the other enzymes encoded by the cluster have still to be elucidated (Probable). The sphingosine N-acyltransferase-like protein ALT7 does not seem to act as a resistance/self-tolerance factor against the toxin in the toxin biosynthetic gene cluster, contrary to what is expected (Ref.5).
  Evidence for the pathway: by similarity

Pathway: Mycotoxin biosynthesis in Alternaria alternata (Alternaria rot fungus) (Torula alternata). (part 2 of 3)
